Caption: Interconnectivity in nutrient metabolism and mTOR signaling. Glucose-derived pyruvate either is converted to acetyl-coA to enter the TCA cycle or cholesterol biosynthesis or can be converted to OAA. Glucose-derived carbon combined with an amino group from glutamate can produce serine. Serine catabolism to glycine provides one-carbon units to the folate cycle, which ultimately contributes to nucleotide biosynthesis. Alternatively, serine is incorporated into phospholipids. Glycine, cysteine, and glutamate are required for the production of GSH. Cysteine is produced from intermediates of the methionine cycle and serine in the transsulfuration pathway. Alternatively, cysteine is produced from cystine, which is taken up via antiport with glutamate. Glutamate interconversion with αKG via transamination produces various NEAAs. OAA transamination produces aspartate, which is critical for nucleotide synthesis. Glutamine is also essential for nucleotide synthesis as well as NAD, arginine, polyamine, hexosamine, and asparagine synthesis. Glutamine antiports with EAAs to promote their uptake. SAM, produced in the methionine cycle, is critical for polyamine synthesis. Choline-derived betaine contributes methyl groups to the methionine cycle. Alternatively, choline is metabolized into phospholipids. Extracellular metabolic state is communicated to the cell via insulin/IGF1 signaling to activate mTOR. mTOR is also regulated by SAM, EAAs, and arginine. Major metabolic contributions of key metabolites and their interconversion with other relevant metabolites are depicted. Bolded text reflects cell signaling and metabolic cycles; regular text reflects metabolic intermediates. Abbreviations: αKG, α-ketoglutarate; EAA, essential amino acid; GSH, glutathione; IGF1, insulin-like growth factor 1; mTOR, mechanistic target of rapamycin; NAD, nicotinamide adenine dinucleotide; NEAA, nonessential amino acid; OAA, oxaloacetate; SAM, S-adenosyl methionine; TCA, tricarboxylic acid. Adapted from figure originally created with BioRender.com.
Paper: Designing Relevant Preclinical Rodent Models for Studying Links Between Nutrition, Obesity, Metabolism, and Cancer. Elaine M. Glenny, et al. Annu Rev Nutr. ;41:253-282. PMC8900211, F2
Pathway figure: Designing Relevant Preclinical Rodent Models for Studying Links Between Nutrition, Obesity, Metabolism, and Cancer
